Plausible catalytic reaction pathway
Catalytic enantioselective reductive domino alkyl arylation of acrylates via nickel/photoredox catalysis. Pengcheng Qian, et al. Nat Commun. 2021;12:6613. PMC8595378, F3

Key steps include oxidative addition of Ar–Br to Ni(0), radical generation by SET from nickel to the alkyl bromide, Giese addition of the alkyl radical to the acrylate, trapping of the α-carbonyl radical by Ni(II) to give Ni(III), which undergoes reductive elimination to give the product. The photocatalytic cycle involves reduction of 4CzIPN to 4CzIPN–, which is proposed to reduce the Ni catalyst to Ni(0).
